Type: protein
Organism: Homo sapiens

Curated causal relations that act on it:
1. ACVR1 (Activin receptor type-1) up-regulates [this protein] (indirect).
  Evidence (PMID 10564272; Mus musculus, C2C12 cell): We found that both smad6 and smad7 inhibit the activation of smad1 and [this protein] by bmpr-ia/alk-3 and bmpr-ib/alk-6, as well as that by alk-2
2. BMP2 (Bone morphogenetic protein 2) up-regulates [this protein] (indirect).
  Evidence (PMID 22298955; Homo sapiens): Neogenin, a transmembranous protein, was re-ported to regulate bmp receptor association with lipid raft, where bmp induces canonical smad1/5/8 phosphorylation
3. BMPR1A (Bone morphogenetic protein receptor type-1A) up-regulates [this protein] (indirect).
  Evidence (PMID 10564272; Mus musculus, C2C12 cell): We found that both smad6 and smad7 inhibit the activation of smad1 and [this protein] by bmpr-ia/alk-3 and bmpr-ib/alk-6, as well as that by alk-2
4. BMPR1B (Bone morphogenetic protein receptor type-1B) up-regulates [this protein] (indirect).
  Evidence (PMID 10564272; Mus musculus, C2C12 cell): We found that both smad6 and smad7 inhibit the activation of smad1 and [this protein] by bmpr-ia/alk-3 and bmpr-ib/alk-6, as well as that by alk-2
5. ACVR1 (Activin receptor type-1) up-regulates [this protein] by phosphorylation.
  Evidence (PMID 9748228; Homo sapiens): Bmp7 stimulated phosphorylation of endogenous smad1 and 5, formation of complexes with smad4 and induced the promoter for the homeobox gene, tlx2
6. BMPR1A (Bone morphogenetic protein receptor type-1A) up-regulates the activity of [this protein] by phosphorylation.
  Evidence (PMID 19620713; Homo sapiens): Two types of bmp-induced signaling pathways are known, the smad and p38 mapk pathways. In the former case, bmpr1 phosphorylates smad-1,-5,-8, which forms a complex with smad4 that translocates into the nucleus and regulates gene expression.
7. BMPR1A (Bone morphogenetic protein receptor type-1A) up-regulates [this protein] by phosphorylation.
  Evidence (PMID 19620713; Homo sapiens): Two types of bmp-induced signaling pathways are known, the smad and p38 mapk pathways. In the former case, bmpr1 phosphorylates smad-1,-5,-8, which forms a complex with smad4 that translocates into the nucleus and regulates gene expression.
8. BMPR1B (Bone morphogenetic protein receptor type-1B) up-regulates [this protein] by phosphorylation.
  Evidence (PMID 19620713; Homo sapiens): Two types of bmp-induced signaling pathways are known, the smad and p38 mapk pathways. In the former case, bmpr1 phosphorylates smad-1,-5,-8, which forms a complex with smad4 that translocates into the nucleus and regulates gene expression.
9. BMPR1B (Bone morphogenetic protein receptor type-1B) up-regulates the activity of [this protein] by phosphorylation.
  Evidence (PMID 19620713; Homo sapiens): Two types of bmp-induced signaling pathways are known, the smad and p38 mapk pathways. In the former case, bmpr1 phosphorylates smad-1,-5,-8, which forms a complex with smad4 that translocates into the nucleus and regulates gene expression.
10. ROCK1 (Rho-associated protein kinase 1) up-regulates the activity of [this protein] by phosphorylation.
  Evidence (PMID 34285210; Homo sapiens): The results showed that [this protein] was directly phosphorylated at Ser463/465 by ROCK1 (Fig. 4g). These data indicated that the activation of [this protein] induced by TEM8 was mediated directly by the RhoC/ROCK1 pathway.To evaluate the effect of [this protein] on the cellular functions of TEM8, [this protein] was knockdown in TEM8-overexpressing cells.
11. SKI (Ski oncogene) down-regulates [this protein] by binding.
  Evidence (PMID 12419246; Homo sapiens): Ski also represses bmp signaling through interactions with smad4 and bmp-specific r-smads, smad1 or smad6
12. SKIL (Ski-like protein) down-regulates [this protein] by binding; target in SMAD1/4.
  Evidence (PMID 12419246; Homo sapiens): Ski also represses bmp signaling through interactions with smad4 and bmp-specific r-smads, smad1 or smad8.
13. SMURF (protein family: SMURF2, SMURF1) down-regulates [this protein] by ubiquitination.
  Evidence (PMID 22298955; Homo sapiens; inferred from 70% family members): Smurf1 and smurf2 are e3 ubiquitin ligases known to suppress tgf-beta signaling through degra-dation of smads and receptors for tgf-beta and bmps
14. SMURF1 (E3 ubiquitin-protein ligase SMURF1) down-regulates [this protein] by ubiquitination.
  Evidence (PMID 22298955; Homo sapiens; Ubiquitin-mediated proteolysis.): Smurf1 and smurf2 are e3 ubiquitin ligases known to suppress tgf-beta signaling through degradation of smads and receptors for tgf-beta and bmps.
15. SMURF2 (E3 ubiquitin-protein ligase SMURF2) down-regulates [this protein] by ubiquitination.
  Evidence (PMID 22298955; Homo sapiens): Smurf1 and smurf2 are e3 ubiquitin ligases known to suppress tgf-beta signaling through degra-dation of smads and receptors for tgf-beta and bmps
16. SMURF2 (E3 ubiquitin-protein ligase SMURF2) destabilizes [this protein] by ubiquitination.
  Evidence (PMID 22298955; Homo sapiens, osteoblast, bone): Smurf1 and smurf2 are e3 ubiquitin ligases known to suppress tgf-beta signaling through degra-dation of smads and receptors for tgf-beta and bmps
17. STUB1 (E3 ubiquitin-protein ligase CHIP) down-regulates [this protein] by ubiquitination.
  Evidence (PMID 21454478; Homo sapiens): In addition, some proteins (e.g. Chip, carboxyl terminus of hsc70-interacting protein) inhibit the signaling activities of smad1/5 by recruiting smad1/5 from the functional r/co-smad complex and further promoting the ubiquitination and degradation of smad1/5 in a chaperone-independent manner
  Evidence (PMID 22298955; Homo sapiens): In ad-dition, some proteins (e.g. Chip, carboxyl terminus of hsc70-interacting protein) inhibit the signaling activi-ties of smad1/5 by recruiting smad1/5 from the functional r-/co-smad complex and further pro-moting the ubiquitination and degradation of smad1/5 in a chaperone-independent manne

Regulated entity: SMAD5
Identifier: Q99717
Protein name: SMAD family member 5